MNXR166864: very-long-chain ceramide synthase

Reaction: hexacosanoyl-CoA (MNXM1103880) + (4R)-hydroxysphinganine (MNXM1104918) = H(+) (MNXM1) + N-hexacosanoyl-(4R)-hydroxysphinganine (MNXM63797) + CoA (MNXM727276)
Mass and charge balanced.
Compounds:
- hexacosanoyl-CoA (MNXM1103880; chebi:64868), C47H82N7O17P3S, charge -4, SMILES CCCCCCCCCCCCCCCCCCCCCCCCCC(=O)SCCNC(=O)CCNC(=O)[C@H](O)C(C)(C)COP(=O)([O-])OP(=O)([O-])OC[C@H]1O[C@@H](N2C=NC3=C2N=CN=C3N)[C@H](O)[C@@H]1OP(=O)([O-])[O-]
- (4R)-hydroxysphinganine (MNXM1104918; chebi:64124), C18H40NO3, charge 1, SMILES CCCCCCCCCCCCCC[C@@H](O)[C@@H](O)[C@@H]([NH3+])CO
- H(+) (MNXM1; mnx:PROTON), H, charge 1, SMILES [H+]
- N-hexacosanoyl-(4R)-hydroxysphinganine (MNXM63797; chebi:52980), C44H89NO4, charge 0, SMILES CCCCCCCCCCCCCCCCCCCCCCCCCC(=O)N[C@@H](CO)[C@H](O)[C@H](O)CCCCCCCCCCCCCC
- CoA (MNXM727276; chebi:57287), C21H32N7O16P3S, charge -4, SMILES CC(C)(COP(=O)([O-])OP(=O)([O-])OC[C@H]1O[C@@H](N2C=NC3=C2N=CN=C3N)[C@H](O)[C@@H]1OP(=O)([O-])[O-])[C@@H](O)C(=O)NCCC(=O)NCCS
EC numbers: 2.3.1.297 (very-long-chain ceramide synthase)

The same reaction in each source database:
- MetaCyc RXN-20398: cerotoyl-CoA + phytosphingosine => N-(hexacosanoyl)-phytosphingosine + coenzyme A + H+
- Rhea 33339: hexacosanoyl-CoA + (4R)-hydroxysphinganine = N-hexacosanoyl-(4R)-hydroxysphinganine + CoA + H(+)
